Candidate Homo sapiens genes, from OCR of the figure and alias matching: FGFR3, KIT, RET, 100187907, FRS2, GRB2, MTOR

Caption: Types of FGFR pathway inhibitors
Paper: Molecular Targeting of the Fibroblast Growth Factor Receptor Pathway across Various Cancers. Khine S. Shan, et al. Int J Mol Sci. 2024 Jan;25(2). PMC10815772, F2
Pathway figure: Molecular Targeting of the Fibroblast Growth Factor Receptor Pathway across Various Cancers
